OptFlux repository model Nmb_iTM560: Transport (part 2 of 2)
Organism: an organism that the file does not name
403 reactions and 72 genes.
The model file names no subsystems; reactions are grouped by the subsystem or pathway that their identifiers have in BiGG, VMH, KEGG or MetaCyc, so a group may be only a fragment of its pathway.

reaction | equation | compartment | EC | gene rule | PMID
EX_so2_e_ | Sulfur dioxide [extracellular space] -> M_so2_b_xt [extra_organism] | several | - | - | -
EX_so3_e_ | Sulfite [extracellular space] -> M_so3_b_xt [extra_organism] | several | - | - | -
EX_so4_e_ | Sulfate [extracellular space] <-> M_so4_b_xt [extra_organism] | several | - | - | -
EX_spmd_e_ | Spermidine [extracellular space] -> M_spmd_b_xt [extra_organism] | several | - | - | -
EX_succ_e_ | Succinate [extracellular space] -> M_succ_b_xt [extra_organism] | several | - | - | -
EX_sucr_e_ | Sucrose C12H22O11 [extracellular space] -> M_sucr_b_xt [extra_organism] | several | - | - | -
EX_sulfac_e_ | Sulfoacetate [extracellular space] -> M_sulfac_b_xt [extra_organism] | several | - | - | -
EX_tartr_L_e_ | L-tartrate [extracellular space] -> M_tartr_L_b_xt [extra_organism] | several | - | - | -
EX_taur_e_ | Taurine C2H7NO3S [extracellular space] -> M_taur_b_xt [extra_organism] | several | - | - | -
EX_tcynt_e_ | Thiocyanate [extracellular space] -> M_tcynt_b_xt [extra_organism] | several | - | - | -
EX_TfFe3_e_ | TfFe3 [extracellular space] -> M_TfFe3_b_xt [extra_organism] | several | - | - | -
EX_thm_e_ | Thiamin [extracellular space] -> M_thm_b_xt [extra_organism] | several | - | - | -
EX_thr_L_e_ | L-Threonine [extracellular space] -> M_thr_L_b_xt [extra_organism] | several | - | - | -
EX_thrp_e_ | L-Threonine O-3-phosphate [extracellular space] -> M_thrp_b_xt [extra_organism] | several | - | - | -
EX_thym_e_ | Thymine C5H6N2O2 [extracellular space] -> M_thym_b_xt [extra_organism] | several | - | - | -
EX_thymd_e_ | Thymidine C10H14N2O5 [extracellular space] -> M_thymd_b_xt [extra_organism] | several | - | - | -
EX_tma_e_ | Trimethylamine [extracellular space] -> M_tma_b_xt [extra_organism] | several | - | - | -
EX_tmao_e_ | Trimethylamine N-oxide [extracellular space] -> M_tmao_b_xt [extra_organism] | several | - | - | -
EX_tre_e_ | Trehalose [extracellular space] -> M_tre_b_xt [extra_organism] | several | - | - | -
EX_trp_L_e_ | L-Tryptophan [extracellular space] -> M_trp_L_b_xt [extra_organism] | several | - | - | -
EX_tsul_e_ | Thiosulfate [extracellular space] <-> M_tsul_b_xt [extra_organism] | several | - | - | -
EX_ttdca_e_ | Tetradecanoate (n-C14:0) [extracellular space] -> M_ttdca_b_xt [extra_organism] | several | - | - | -
EX_ttdcea_e_ | Tetradecenoate (n-C14:1) [extracellular space] -> M_ttdcea_b_xt [extra_organism] | several | - | - | -
EX_tungs_e_ | Tungstate [extracellular space] <-> M_tungs_b_xt [extra_organism] | several | - | - | -
EX_tym_e_ | Tyramine [extracellular space] -> M_tym_b_xt [extra_organism] | several | - | - | -
EX_tyr_L_e_ | L-Tyrosine [extracellular space] -> M_tyr_L_b_xt [extra_organism] | several | - | - | -
EX_tyrp_e_ | Phosphotyrosine [extracellular space] -> M_tyrp_b_xt [extra_organism] | several | - | - | -
EX_uacgam_e_ | UDP-N-acetyl-D-glucosamine [extracellular space] -> M_uacgam_b_xt [extra_organism] | several | - | - | -
EX_udpacgal_e_ | UDP-N-acetyl-D-galactosamine [extracellular space] -> M_udpacgal_b_xt [extra_organism] | several | - | - | -
EX_udpg_e_ | UDPglucose [extracellular space] -> M_udpg_b_xt [extra_organism] | several | - | - | -
EX_udpgal_e_ | UDPgalactose [extracellular space] -> M_udpgal_b_xt [extra_organism] | several | - | - | -
EX_udpglcur_e_ | UDP-D-glucuronate [extracellular space] -> M_udpglcur_b_xt [extra_organism] | several | - | - | -
EX_ump_e_ | UMP C9H11N2O9P [extracellular space] -> M_ump_b_xt [extra_organism] | several | - | - | -
EX_ura_e_ | Uracil [extracellular space] -> M_ura_b_xt [extra_organism] | several | - | - | -
EX_urea_e_ | Urea CH4N2O [extracellular space] -> M_urea_b_xt [extra_organism] | several | - | - | -
EX_val_L_e_ | L-Valine [extracellular space] -> M_val_L_b_xt [extra_organism] | several | - | - | -
EX_xan_e_ | Xanthine [extracellular space] -> M_xan_b_xt [extra_organism] | several | - | - | -
EX_xmp_e_ | Xanthosine 5'-phosphate [extracellular space] -> M_xmp_b_xt [extra_organism] | several | - | - | -
EX_xtsn_e_ | Xanthosine [extracellular space] -> M_xtsn_b_xt [extra_organism] | several | - | - | -
EX_xyl_D_e_ | D-Xylose [extracellular space] -> M_xyl_D_b_xt [extra_organism] | several | - | - | -
EX_xylu_L_e_ | L-Xylulose [extracellular space] -> M_xylu_L_b_xt [extra_organism] | several | - | - | -
EX_zn2_e_ | zn2 [extracellular space] <-> M_zn2_b_xt [extra_organism] | several | - | - | -
Fumt1pp | Fumarate [periplasm] + Sodium [periplasm] -> Fumarate [cytosol] + Sodium [cytosol] | several | - | NMB0792 or NMB2133 | -
Fumt2pp | Fumarate [periplasm] + H+ [periplasm] -> Fumarate [cytosol] + H+ [cytosol] | several | - | NMB1603 | -
GLCtpp | D-Glucose [periplasm] + H+ [periplasm] -> D-Glucose [cytosol] + H+ [cytosol] | several | - | NMB0388 or NMB0535 | -
GLNt1pp | L-Glutamine [periplasm] + H+ [periplasm] <-> L-Glutamine [cytosol] + H+ [cytosol] | several | - | NMB1647 or NMB0194 | -
GLNt2pp | L-Glutamine [periplasm] + Sodium [periplasm] <-> L-Glutamine [cytosol] + Sodium [cytosol] | several | - | NMB2133 | -
GLUt1pp | L-Glutamate [periplasm] + H+ [periplasm] <-> L-Glutamate [cytosol] + H+ [cytosol] | several | - | NMB1719 or NMB1647 or NMB0194 | -
GLYabcpp: Glycine transport via ABC system | ATP C10H12N5O13P3 [cytosol] + Glycine [periplasm] + H2O [cytosol] -> ADP C10H12N5O10P2 [cytosol] + Glycine [cytosol] + H+ [cytosol] + Phosphate [cytosol] | several | - | (NMB0789 and NMB0788 and NMB0787) or (NMB1509 and NMB0696 and NMB1612) | -
GLYt1pp | Glycine [periplasm] + H+ [periplasm] -> Glycine [cytosol] + H+ [cytosol] | several | - | NMB1647 or NMB0194 | -
HGFE | HgFe3 [extracellular space] -> Hg [extracellular space] + 4 Protoheme C34H30FeN4O4 [periplasm] | several | - | NMB1668 and NMB1730 | -
EX_Hg_e_ | Hg [extracellular space] -> M_Hg_b_xt [extra_organism] | several | - | - | -
PHEMEtpp | Protoheme C34H30FeN4O4 [periplasm] -> Protoheme C34H30FeN4O4 [cytosol] | several | - | Orphan | -
CYTCS | Protoheme C34H30FeN4O4 [cytosol] -> Ferricytochrome c [periplasm] | several | - | NMB0718 | -
CYOX | 4 Ferricytochrome c [periplasm] + 4 H+ [cytosol] + O2 [cytosol] <-> 2 H2O [cytosol] + 4 Ferrocytochrome C [periplasm] | several | - | NMB1723 and NMB1724 and NMB1725 and (NMB0923 or NMB1805) | -
NOR | 2 H+ [cytosol] + 2 Ferricytochrome c [periplasm] + 2 Nitric oxide [periplasm] <-> H2O [periplasm] + Nitrous oxide [periplasm] + 2 Ferrocytochrome C [periplasm] | several | - | NMB1622 and NMB1677 | -
UCYR | Ubiquinol-8 [cytosol] + 2 Ferrocytochrome C [periplasm] <-> Ubiquinone-8 [cytosol] + 2 Ferricytochrome c [periplasm] + 2 H+ [periplasm] | several | - | NMB2051 and NMB2052 and NMB2053 and (NMB0923 or NMB1805 or Orphan) | -
Hgtpp | Hg2 [periplasm] + ATP C10H12N5O13P3 [cytosol] + H2O [cytosol] -> Hg2 [cytosol] + ADP C10H12N5O10P2 [cytosol] + Phosphate [cytosol] + H+ [cytosol] | several | - | NMB1271 | -
HISt1pp | L-Histidine [periplasm] + H+ [periplasm] <-> L-Histidine [cytosol] + H+ [cytosol] | several | - | NMB1647 or NMB0194 | -
ILEt1pp | L-Isoleucine [periplasm] + H+ [periplasm] <-> L-Isoleucine [cytosol] + H+ [cytosol] | several | - | NMB1647 or NMB0194 | -
Ktpp | H+ [periplasm] + Potassium [periplasm] -> H+ [cytosol] + Potassium [cytosol] | several | - | NMB0661 | -
LFFE | LfFe3 [extracellular space] -> Lf [extracellular space] + 2 Iron (Fe3+) [periplasm] | several | - | NMB1540 and NMB1730 and NMB1729 and (Blank or NMB1728) and NMB0634 and NMB0633 and (Blank or NMB0632) | -
EX_Lf_e_ | Lf [extracellular space] -> M_Lf_b_xt [extra_organism] | several | - | - | -
FE3abcpp1 | ATP C10H12N5O13P3 [cytosol] + Iron (Fe3+) [periplasm] + H2O [cytosol] -> ADP C10H12N5O10P2 [cytosol] + Iron (Fe3+) [cytosol] + H+ [cytosol] + Phosphate [cytosol] | several | - | NMB0633 and NMB0634 and (Blank or NMB0632) | -
LLACt3pp | H+ [periplasm] + L-Lactate [periplasm] <-> H+ [cytosol] + L-Lactate [cytosol] | several | - | NMB1712 or NMB0543 | -
LPS3tex | lps_NM [cytosol] -> lps_NM [extracellular space] | several | - | Orphan | -
LPS8tex | galicolipa [cytosol] -> galicolipa [extracellular space] | several | - | Orphan | -
LYSt1pp | L-Lysine [periplasm] + H+ [periplasm] <-> L-Lysine [cytosol] + H+ [cytosol] | several | - | NMB1647 or NMB0194 | -
MAc1 | Acetyl-CoA [cytosol] + murein4p4p4p [periplasm] + H2O [periplasm] -> CoA [cytosol] + murein4p4p4pOAc [periplasm] | several | - | NMB1274 and NMB1273 and Orphan | -
MAc7 | Acetyl-CoA [cytosol] + murein4p4p4pOAc [periplasm] + H2O [periplasm] -> CoA [cytosol] + murein4p4p4pdOAc [periplasm] | several | - | NMB1274 and NMB1273 and Orphan | -
MAc8 | Acetyl-CoA [cytosol] + murein4p4p4pdOAc [periplasm] + H2O [periplasm] -> CoA [cytosol] + murein4p4p4ptOAc [periplasm] | several | - | NMB1274 and NMB1273 and Orphan | -
MAc2 | Acetyl-CoA [cytosol] + Three disacharide linked murein units (tetrapeptide crosslinked tetrapeptide (A2pm->D-ala) & tetrapeptide corsslinked tetrapeptide (A2pm->D-ala)) (middle of chain) [periplasm] + H2O [periplasm] -> CoA [cytosol] + murein4px4px4pOAc [periplasm] | several | - | NMB1274 and NMB1273 and Orphan | -
MAc3 | Acetyl-CoA [cytosol] + Two linked disacharide pentapeptide and tetrapeptide murein units (uncrosslinked, middle of chain) [periplasm] + H2O [periplasm] -> CoA [cytosol] + murein5p4pOAc [periplasm] | several | - | NMB1274 and NMB1273 and Orphan | -
MAc4 | Acetyl-CoA [cytosol] + Two linked disacharide tetrapeptide murein units (uncrosslinked, middle of chain) [periplasm] + H2O [periplasm] -> CoA [cytosol] + murein4p4pOAc [periplasm] | several | - | NMB1274 and NMB1273 and Orphan | -
MAc5 | Acetyl-CoA [cytosol] + murein4p4pOAc [periplasm] + H2O [periplasm] -> CoA [cytosol] + murein4p4pdOAc [periplasm] | several | - | NMB1274 and NMB1273 and Orphan | -
MAc6 | Acetyl-CoA [cytosol] + Two linked disacharide tetrapeptide and tripeptide murein units (uncrosslinked, middle of chain) [periplasm] + H2O [periplasm] -> CoA [cytosol] + murein4p3pOAc [periplasm] | several | - | NMB1274 and NMB1273 and Orphan | -
Malt1pp | L-Malate [periplasm] + Sodium [periplasm] -> L-Malate [cytosol] + Sodium [cytosol] | several | - | NMB0470 or NMB0792 or NMB2133 | -
Malt2pp | L-Malate [periplasm] + H+ [periplasm] -> L-Malate [cytosol] + H+ [cytosol] | several | - | NMB1603 | -
MALTpp | Maltose C12H22O11 [periplasm] -> Maltose C12H22O11 [cytosol] | several | - | Orphan | -
METLabcpp | ATP C10H12N5O13P3 [cytosol] + L-Methionine [periplasm] + H2O [cytosol] -> ADP C10H12N5O10P2 [cytosol] + L-Methionine [cytosol] + H+ [cytosol] + Phosphate [cytosol] | several | - | (NMB0789 and NMB0788 and NMB0787) or (NMB1509 and NMB0696 and NMB1612) | -
METt1pp | L-Methionine [periplasm] + H+ [periplasm] <-> L-Methionine [cytosol] + H+ [cytosol] | several | - | NMB1647 or NMB0194 | -
MG2t1pp | 2 H+ [cytosol] + Magnesium [periplasm] <-> 2 H+ [periplasm] + Magnesium [cytosol] | several | - | NMB0537 | -
MG2t2pp | Magnesium [periplasm] -> Magnesium [cytosol] | several | - | NMB1999 | -
MN2abcpp | ATP C10H12N5O13P3 [cytosol] + H2O [cytosol] + Manganese [periplasm] -> ADP C10H12N5O10P2 [cytosol] + H+ [cytosol] + Phosphate [cytosol] + Manganese [cytosol] | several | - | NMB0586 and NMB0587 and NMB0588 | -
NAtpp | H+ [periplasm] + Sodium [cytosol] -> H+ [cytosol] + Sodium [periplasm] | several | - | NMB0536 or NMB0716 or NMB0531 | -
OAAt1pp | Oxaloacetate [periplasm] + Sodium [periplasm] -> Oxaloacetate [cytosol] + Sodium [cytosol] | several | - | NMB0792 or NMB2133 | -
OAAt2pp | Oxaloacetate [periplasm] + H+ [periplasm] -> Oxaloacetate [cytosol] + H+ [cytosol] | several | - | NMB1603 | -
PA141babcpp | ATP C10H12N5O13P3 [cytosol] + H2O [cytosol] + pa141b [cytosol] -> ADP C10H12N5O10P2 [cytosol] + H+ [cytosol] + pa141b [periplasm] + Phosphate [cytosol] | several | - | NMB0319 and NMB0182 | -
PLIPA1A141b | H2O [periplasm] + pa141b [periplasm] + 1e-07 ca2 [cytosol] -> 2ocdecc7g3p [periplasm] + Tetradecanoate (n-C14:0) [periplasm] | several | - | NMB0464 | -
2AGPA181atipp | 2ocdecc7g3p [periplasm] -> 2ocdecc7g3p [cytosol] | several | - | NMB0319 and NMB0182 | -
PA160aabcpp | ATP C10H12N5O13P3 [cytosol] + H2O [cytosol] + pa160a [cytosol] -> ADP C10H12N5O10P2 [cytosol] + H+ [cytosol] + pa160a [periplasm] + Phosphate [cytosol] | several | - | NMB0319 and NMB0182 | -
PLIPA1A160a | H2O [periplasm] + pa160a [periplasm] + 1e-07 ca2 [cytosol] -> 2-dodecanoyl-sn-glycerol 3-phosphate [periplasm] + Hexadecanoate (n-C16:0) [periplasm] | several | - | NMB0464 | -
PA160babcpp | ATP C10H12N5O13P3 [cytosol] + H2O [cytosol] + pa160b [cytosol] -> ADP C10H12N5O10P2 [cytosol] + H+ [cytosol] + pa160b [periplasm] + Phosphate [cytosol] | several | - | NMB0319 and NMB0182 | -
PLIPA1A160b | H2O [periplasm] + pa160b [periplasm] + 1e-07 ca2 [cytosol] -> 2-tetradecanoyl-sn-glycerol 3-phosphate [periplasm] + Hexadecanoate (n-C16:0) [periplasm] | several | - | NMB0464 | -
PA160cabcpp | ATP C10H12N5O13P3 [cytosol] + H2O [cytosol] + pa160c [cytosol] -> ADP C10H12N5O10P2 [cytosol] + H+ [cytosol] + pa160c [periplasm] + Phosphate [cytosol] | several | - | NMB0319 and NMB0182 | -
PLIPA1A160c | H2O [periplasm] + pa160c [periplasm] + 1e-07 ca2 [cytosol] -> 2hdect9g3p [periplasm] + Hexadecanoate (n-C16:0) [periplasm] | several | - | NMB0464 | -
2AGpa161tipp | 2hdect9g3p [periplasm] -> 2hdect9g3p [cytosol] | several | - | NMB0319 and NMB0182 | -
PA160eabcpp | ATP C10H12N5O13P3 [cytosol] + H2O [cytosol] + pa160e [cytosol] -> ADP C10H12N5O10P2 [cytosol] + H+ [cytosol] + pa160e [periplasm] + Phosphate [cytosol] | several | - | NMB0319 and NMB0182 | -
PLIPA1A160e | H2O [periplasm] + pa160e [periplasm] + 1e-07 ca2 [cytosol] -> 2-octadecanoyl-sn-glycerol 3-phosphate [periplasm] + Hexadecanoate (n-C16:0) [periplasm] | several | - | NMB0464 | -
pa161abcpp | ATP C10H12N5O13P3 [cytosol] + H2O [cytosol] + 1,2-dihexadec-9-enoyl-sn-glycerol 3-phosphate [cytosol] -> ADP C10H12N5O10P2 [cytosol] + H+ [cytosol] + 1,2-dihexadec-9-enoyl-sn-glycerol 3-phosphate [periplasm] + Phosphate [cytosol] | several | - | NMB0319 and NMB0182 | -
PLIPA1A161a | H2O [periplasm] + 1,2-dihexadec-9-enoyl-sn-glycerol 3-phosphate [periplasm] + 1e-07 ca2 [cytosol] -> 2hdect9g3p [periplasm] + hdcat9 [periplasm] | several | - | NMB0464 | -
pa181abcpp | ATP C10H12N5O13P3 [cytosol] + H2O [cytosol] + 1,2-dioctadec-11-enoyl-sn-glycerol 3-phosphate [cytosol] -> ADP C10H12N5O10P2 [cytosol] + H+ [cytosol] + 1,2-dioctadec-11-enoyl-sn-glycerol 3-phosphate [periplasm] + Phosphate [cytosol] | several | - | NMB0319 and NMB0182 | -
PE141babcpp | ATP C10H12N5O13P3 [cytosol] + H2O [cytosol] + pe141b [cytosol] -> ADP C10H12N5O10P2 [cytosol] + H+ [cytosol] + pe141b [periplasm] + Phosphate [cytosol] | several | - | NMB0319 and NMB0182 | -
PLIPA1E141b | H2O [periplasm] + pe141b [periplasm] + 1e-07 ca2 [cytosol] -> 2-Acyl-sn-glycero-3-phosphoethanolamine (n-C18:1) [periplasm] + Tetradecanoate (n-C14:0) [periplasm] | several | - | NMB0464 | -
2agpe181tipp | 2-Acyl-sn-glycero-3-phosphoethanolamine (n-C18:1) [periplasm] -> 2-Acyl-sn-glycero-3-phosphoethanolamine (n-C18:1) [cytosol] | several | - | NMB0319 and NMB0182 | -
PE160aabcpp | ATP C10H12N5O13P3 [cytosol] + H2O [cytosol] + pe160a [cytosol] -> ADP C10H12N5O10P2 [cytosol] + H+ [cytosol] + pe160a [periplasm] + Phosphate [cytosol] | several | - | NMB0319 and NMB0182 | -
PLIPA1E160a | H2O [periplasm] + pe160a [periplasm] + 1e-07 ca2 [cytosol] -> 2-Acyl-sn-glycero-3-phosphoethanolamine (n-C12:0) [periplasm] + Hexadecanoate (n-C16:0) [periplasm] | several | - | NMB0464 | -
PE160babcpp | ATP C10H12N5O13P3 [cytosol] + H2O [cytosol] + pe160b [cytosol] -> ADP C10H12N5O10P2 [cytosol] + H+ [cytosol] + pe160b [periplasm] + Phosphate [cytosol] | several | - | NMB0319 and NMB0182 | -
PLIPA1E160b | H2O [periplasm] + pe160b [periplasm] + 1e-07 ca2 [cytosol] -> 2-Acyl-sn-glycero-3-phosphoethanolamine (n-C14:0) [periplasm] + Hexadecanoate (n-C16:0) [periplasm] | several | - | NMB0464 | -
PE160cabcpp | ATP C10H12N5O13P3 [cytosol] + H2O [cytosol] + pe160c [cytosol] -> ADP C10H12N5O10P2 [cytosol] + H+ [cytosol] + pe160c [periplasm] + Phosphate [cytosol] | several | - | NMB0319 and NMB0182 | -
PLIPA1E160c | H2O [periplasm] + pe160c [periplasm] + 1e-07 ca2 [cytosol] -> 2-Acyl-sn-glycero-3-phosphoethanolamine (n-C16:1) [periplasm] + Hexadecanoate (n-C16:0) [periplasm] | several | - | NMB0464 | -
2AGpe161tipp | 2-Acyl-sn-glycero-3-phosphoethanolamine (n-C16:1) [periplasm] -> 2-Acyl-sn-glycero-3-phosphoethanolamine (n-C16:1) [cytosol] | several | - | NMB0319 and NMB0182 | -
PE160eabcpp | ATP C10H12N5O13P3 [cytosol] + H2O [cytosol] + pe160e [cytosol] -> ADP C10H12N5O10P2 [cytosol] + H+ [cytosol] + pe160e [periplasm] + Phosphate [cytosol] | several | - | NMB0319 and NMB0182 | -
PLIPA1E160e | H2O [periplasm] + pe160e [periplasm] + 1e-07 ca2 [cytosol] -> 2-Acyl-sn-glycero-3-phosphoethanolamine (n-C18:0) [periplasm] + Hexadecanoate (n-C16:0) [periplasm] | several | - | NMB0464 | -
pe161abcpp | ATP C10H12N5O13P3 [cytosol] + H2O [cytosol] + Phosphatidylethanolamine (dihexadec-9enoyl, n-C16:1) [cytosol] -> ADP C10H12N5O10P2 [cytosol] + H+ [cytosol] + Phosphatidylethanolamine (dihexadec-9enoyl, n-C16:1) [periplasm] + Phosphate [cytosol] | several | - | NMB0319 and NMB0182 | -
PLIPA1E161a | H2O [periplasm] + Phosphatidylethanolamine (dihexadec-9enoyl, n-C16:1) [periplasm] + 1e-07 ca2 [cytosol] -> 2-Acyl-sn-glycero-3-phosphoethanolamine (n-C16:1) [periplasm] + hdcat9 [periplasm] | several | - | NMB0464 | -
pe181abcpp | ATP C10H12N5O13P3 [cytosol] + H2O [cytosol] + Phosphatidylethanolamine (dioctadec-11-enoyl, n-C18:1) [cytosol] -> ADP C10H12N5O10P2 [cytosol] + H+ [cytosol] + Phosphatidylethanolamine (dioctadec-11-enoyl, n-C18:1) [periplasm] + Phosphate [cytosol] | several | - | NMB0319 and NMB0182 | -
PG141babcpp | ATP C10H12N5O13P3 [cytosol] + H2O [cytosol] + pg141b [cytosol] -> ADP C10H12N5O10P2 [cytosol] + H+ [cytosol] + pg141b [periplasm] + Phosphate [cytosol] | several | - | NMB0319 and NMB0182 | -
PLIPA1G141b | H2O [periplasm] + pg141b [periplasm] + 1e-07 ca2 [cytosol] -> 2-Acyl-sn-glycero-3-phosphoglycerol (n-C18:1) [periplasm] + Tetradecanoate (n-C14:0) [periplasm] | several | - | NMB0464 | -
2agpg181tipp | 2-Acyl-sn-glycero-3-phosphoglycerol (n-C18:1) [periplasm] -> 2-Acyl-sn-glycero-3-phosphoglycerol (n-C18:1) [cytosol] | several | - | NMB0319 and NMB0182 | -
PG160aabcpp | ATP C10H12N5O13P3 [cytosol] + H2O [cytosol] + pg160a [cytosol] -> ADP C10H12N5O10P2 [cytosol] + H+ [cytosol] + pg160a [periplasm] + Phosphate [cytosol] | several | - | NMB0319 and NMB0182 | -
PLIPA1G160a | H2O [periplasm] + pg160a [periplasm] + 1e-07 ca2 [cytosol] -> 2-Acyl-sn-glycero-3-phosphoglycerol (n-C12:0) [periplasm] + Hexadecanoate (n-C16:0) [periplasm] | several | - | NMB0464 | -
PG160babcpp | ATP C10H12N5O13P3 [cytosol] + H2O [cytosol] + pg160b [cytosol] -> ADP C10H12N5O10P2 [cytosol] + H+ [cytosol] + pg160b [periplasm] + Phosphate [cytosol] | several | - | NMB0319 and NMB0182 | -
PLIPA1G160b | H2O [periplasm] + pg160b [periplasm] + 1e-07 ca2 [cytosol] -> 2-Acyl-sn-glycero-3-phosphoglycerol (n-C14:0) [periplasm] + Hexadecanoate (n-C16:0) [periplasm] | several | - | NMB0464 | -
PG160cabcpp | ATP C10H12N5O13P3 [cytosol] + H2O [cytosol] + pg160c [cytosol] -> ADP C10H12N5O10P2 [cytosol] + H+ [cytosol] + pg160c [periplasm] + Phosphate [cytosol] | several | - | NMB0319 and NMB0182 | -
PLIPA1G160c | H2O [periplasm] + pg160c [periplasm] + 1e-07 ca2 [cytosol] -> 2-Acyl-sn-glycero-3-phosphoglycerol (n-C16:1) [periplasm] + Hexadecanoate (n-C16:0) [periplasm] | several | - | NMB0464 | -
2AGpg161tipp | 2-Acyl-sn-glycero-3-phosphoglycerol (n-C16:1) [periplasm] -> 2-Acyl-sn-glycero-3-phosphoglycerol (n-C16:1) [cytosol] | several | - | NMB0319 and NMB0182 | -
PG160eabcpp | ATP C10H12N5O13P3 [cytosol] + H2O [cytosol] + pg160e [cytosol] -> ADP C10H12N5O10P2 [cytosol] + H+ [cytosol] + pg160e [periplasm] + Phosphate [cytosol] | several | - | NMB0319 and NMB0182 | -
PLIPA1G160e | H2O [periplasm] + pg160e [periplasm] + 1e-07 ca2 [cytosol] -> 2-Acyl-sn-glycero-3-phosphoglycerol (n-C18:0) [periplasm] + Hexadecanoate (n-C16:0) [periplasm] | several | - | NMB0464 | -
pg161abcpp | ATP C10H12N5O13P3 [cytosol] + H2O [cytosol] + Phosphatidylglycerol (dihexadec-9-enoyl, n-C16:1) [cytosol] -> ADP C10H12N5O10P2 [cytosol] + H+ [cytosol] + Phosphatidylglycerol (dihexadec-9-enoyl, n-C16:1) [periplasm] + Phosphate [cytosol] | several | - | NMB0319 and NMB0182 | -
PLIPA1G161a | H2O [periplasm] + Phosphatidylglycerol (dihexadec-9-enoyl, n-C16:1) [periplasm] + 1e-07 ca2 [cytosol] -> 2-Acyl-sn-glycero-3-phosphoglycerol (n-C16:1) [periplasm] + hdcat9 [periplasm] | several | - | NMB0464 | -
pg181abcpp | ATP C10H12N5O13P3 [cytosol] + H2O [cytosol] + Phosphatidylglycerol (dioctadec-11-enoyl, n-C18:1) [cytosol] -> Phosphate [cytosol] + Phosphatidylglycerol (dioctadec-11-enoyl, n-C18:1) [periplasm] + H+ [cytosol] + ADP C10H12N5O10P2 [cytosol] | several | - | NMB0319 and NMB0182 | -
PGP141babcpp | ATP C10H12N5O13P3 [cytosol] + H2O [cytosol] + pgp141b [cytosol] -> ADP C10H12N5O10P2 [cytosol] + H+ [cytosol] + pgp141b [periplasm] + Phosphate [cytosol] | several | - | NMB0319 and NMB0182 | -
PGP160aabcpp | ATP C10H12N5O13P3 [cytosol] + H2O [cytosol] + pgp160a [cytosol] -> ADP C10H12N5O10P2 [cytosol] + H+ [cytosol] + pgp160a [periplasm] + Phosphate [cytosol] | several | - | NMB0319 and NMB0182 | -
PGP160babcpp | ATP C10H12N5O13P3 [cytosol] + H2O [cytosol] + pgp160b [cytosol] -> ADP C10H12N5O10P2 [cytosol] + H+ [cytosol] + pgp160b [periplasm] + Phosphate [cytosol] | several | - | NMB0319 and NMB0182 | -
PGP160cabcpp | ATP C10H12N5O13P3 [cytosol] + H2O [cytosol] + pgp160c [cytosol] -> ADP C10H12N5O10P2 [cytosol] + H+ [cytosol] + pgp160c [periplasm] + Phosphate [cytosol] | several | - | NMB0319 and NMB0182 | -
PGP160eabcpp | ATP C10H12N5O13P3 [cytosol] + H2O [cytosol] + pgp160e [cytosol] -> ADP C10H12N5O10P2 [cytosol] + H+ [cytosol] + pgp160e [periplasm] + Phosphate [cytosol] | several | - | NMB0319 and NMB0182 | -
pgp161abcpp | ATP C10H12N5O13P3 [cytosol] + H2O [cytosol] + Phosphatidylglycerophosphate (dihexadec-9-enoyl, n-C16:1) [cytosol] -> ADP C10H12N5O10P2 [cytosol] + H+ [cytosol] + Phosphatidylglycerophosphate (dihexadec-9-enoyl, n-C16:1) [periplasm] + Phosphate [cytosol] | several | - | NMB0319 and NMB0182 | -
pgp181abcpp | ATP C10H12N5O13P3 [cytosol] + H2O [cytosol] + Phosphatidylglycerophosphate (dioctadec-11-enoyl, n-C18:1) [cytosol] -> Phosphate [cytosol] + Phosphatidylglycerophosphate (dioctadec-11-enoyl, n-C18:1) [periplasm] + H+ [cytosol] + ADP C10H12N5O10P2 [cytosol] | several | - | NMB0319 and NMB0182 | -
PHEabcpp | ATP C10H12N5O13P3 [cytosol] + L-Phenylalanine [periplasm] + H2O [cytosol] -> ADP C10H12N5O10P2 [cytosol] + L-Phenylalanine [cytosol] + H+ [cytosol] + Phosphate [cytosol] | several | - | (NMB0789 and NMB0788 and NMB0787) or (NMB1509 and NMB0696 and NMB1612) | -
PHEt1pp | L-Phenylalanine [periplasm] + H+ [periplasm] <-> L-Phenylalanine [cytosol] + H+ [cytosol] | several | - | NMB1647 or NMB0194 | -
PROt1pp | L-Proline [periplasm] + Sodium [periplasm] <-> L-Proline [cytosol] + Sodium [cytosol] | several | - | NMB2133 or NMB0402 | -
PYRtrpp | H+ [periplasm] + Pyruvate [periplasm] -> H+ [cytosol] + Pyruvate [cytosol] | several | - | Orphan | -
SERabcpp: L-serine transport via ABC system (periplasm) | ATP C10H12N5O13P3 [cytosol] + L-Serine [periplasm] + H2O [cytosol] -> ADP C10H12N5O10P2 [cytosol] + L-Serine [cytosol] + H+ [cytosol] + Phosphate [cytosol] | several | - | (NMB0789 and NMB0788 and NMB0787) or (NMB1509 and NMB0696 and NMB1612) | -
SERt1rpp | H+ [periplasm] + L-Serine [periplasm] <-> H+ [cytosol] + L-Serine [cytosol] | several | - | NMB1647 or NMB0194 | -
SERt2pp | Sodium [periplasm] + L-Serine [periplasm] -> L-Serine [cytosol] + Sodium [cytosol] | several | - | NMB2133 | -
Succt1pp | Succinate [periplasm] + H+ [periplasm] -> Succinate [cytosol] + H+ [cytosol] | several | - | NMB1603 | -
SUCCt2pp | Succinate [periplasm] + Sodium [periplasm] -> Succinate [cytosol] + Sodium [cytosol] | several | - | NMB0792 or NMB2133 | -
TFFE | TfFe3 [extracellular space] -> Tf [extracellular space] + 2 Iron (Fe3+) [periplasm] | several | - | NMB0460 and NMB0461 and NMB1730 and NMB1729 and (Blank or NMB1728) and NMB0634 and NMB0633 and (Blank or NMB0632) | -
EX_Tf_e_ | Tf [extracellular space] -> M_Tf_b_xt [extra_organism] | several | - | - | -
THRt1rpp | H+ [periplasm] + L-Threonine [periplasm] <-> H+ [cytosol] + L-Threonine [cytosol] | several | - | NMB1647 or NMB0194 | -
TRPabcpp | ATP C10H12N5O13P3 [cytosol] + L-Tryptophan [periplasm] + H2O [cytosol] -> ADP C10H12N5O10P2 [cytosol] + L-Tryptophan [cytosol] + H+ [cytosol] + Phosphate [cytosol] | several | - | (NMB0789 and NMB0788 and NMB0787) or (NMB1509 and NMB0696 and NMB1612) | -
TRPt1rpp | H+ [periplasm] + L-Tryptophan [periplasm] <-> H+ [cytosol] + L-Tryptophan [cytosol] | several | - | NMB2031 or NMB1647 or NMB0194 | -
TYRabcpp | ATP C10H12N5O13P3 [cytosol] + L-Tyrosine [periplasm] + H2O [cytosol] -> ADP C10H12N5O10P2 [cytosol] + L-Tyrosine [cytosol] + H+ [cytosol] + Phosphate [cytosol] | several | - | (NMB0789 and NMB0788 and NMB0787) or (NMB1509 and NMB0696 and NMB1612) | -
TYRt1rpp | H+ [periplasm] + L-Tyrosine [periplasm] <-> H+ [cytosol] + L-Tyrosine [cytosol] | several | - | NMB2031 | -
URAt1pp | H+ [periplasm] + Uracil [periplasm] -> H+ [cytosol] + Uracil [cytosol] | several | - | NMB1315 or NMB0930 or NMB0428 | -
VALt1pp | L-Valine [periplasm] + H+ [periplasm] <-> L-Valine [cytosol] + H+ [cytosol] | several | - | NMB1647 or NMB0194 | -
COBALT2t1pp | Co2+ [periplasm] -> Co2+ [cytosol] | several | - | Orphan | -
COBALT2t2pp | Co2+ [cytosol] + H+ [periplasm] -> Co2+ [periplasm] + H+ [cytosol] | several | - | NMB1732 or NMB0537 | -
LEUt1pp | L-Leucine [periplasm] + H+ [periplasm] <-> L-Leucine [cytosol] + H+ [cytosol] | several | - | NMB1647 or NMB0194 | -
LEUt2pp | L-Leucine [cytosol] + H+ [periplasm] -> L-Leucine [periplasm] + H+ [cytosol] | several | - | NMB0892 | -